# CID 122201421
Type: chemical
Organism: Homo sapiens
Identifier: CID:122201421

Targets:
- CID 122201421 (chemical) down-regulates the activity of BRD4 by chemical inhibition. PMID 26035625